FMT1 (SGD:S000000109)
GO-CAM causal activity model. Organism: Saccharomyces cerevisiae S288C.

Annotated activities:
- FMT1 has methionyl-tRNA formyltransferase activity [mutant phenotype: PMID 10781559]
- FMT1 acts in conversion of methionyl-tRNA to N-formyl-methionyl-tRNA [direct assay: PMID 12549912]
Other statements:
- FMT1 (located in mitochondrion) [high throughput direct assay: PMID 14576278]